Relations of Homo sapiens C22orf31 in Comparative Toxicogenomics Database, through Pathway Commons

C22orf31 is affected by coumarin [PMID 35688186].